SMAD3 (SMAD family member 3)
Homo sapiens, TRRUST v2

Content: regulatory links found by sentence-based text mining and checked by hand

Activated targets (11):
- ANGPTL4 (angiopoietin like 4): PMID 24330518
- APOC3 (apolipoprotein C3): PMID 10995777
- BAMBI (BMP and activin membrane bound inhibitor): PMID 15240101
- CCND2 (cyclin D2): PMID 24416423
- CDKN1A (cyclin dependent kinase inhibitor 1A): PMID 10878024, 10506225
- FOXP3 (forkhead box P3): PMID 20937549
- FST (follistatin): PMID 24330518
- PTHLH (parathyroid hormone like hormone): PMID 24330518
- SERPINE1 (serpin family E member 1): PMID 17761371, 24330518, 9765209, 10557285
- TNC (tenascin C): PMID 15001984
- VDR (vitamin D receptor): PMID 17471513

Repressed targets (6):
- SMAD7 (SMAD family member 7): PMID 12761881, 10559222, 10823886
- TGFB1 (transforming growth factor beta 1): PMID 19214138
- CYP17A1 (cytochrome P450 family 17 subfamily A member 1): PMID 17786540
- MMP9 (matrix metallopeptidase 9): PMID 15086314
- TERT (telomerase reverse transcriptase): PMID 20842112, 16785237
- CYP7A1 (cytochrome P450 family 7 subfamily A member 1): PMID 17920062

Targets, direction not stated (14):
- AHR (aryl hydrocarbon receptor): PMID 11259615
- BGLAP (bone gamma-carboxyglutamate protein): PMID 11278818
- COL7A1 (collagen type VII alpha 1 chain): PMID 9843964
- EPO (erythropoietin): PMID 14741200
- FOXA2 (forkhead box A2): PMID 21625455
- FSTL3 (follistatin like 3): PMID 11571638
- GLI2 (GLI family zinc finger 2): PMID 19797115
- JUN (Jun proto-oncogene, AP-1 transcription factor subunit): PMID 10022869
- LTBP4 (latent transforming growth factor beta binding protein 4): PMID 23741501
- MXD1 (MAX dimerization protein 1): PMID 21345218
- MYC (MYC proto-oncogene, bHLH transcription factor): PMID 17132729
- POR (cytochrome p450 oxidoreductase): PMID 21393444
- VEGFA (vascular endothelial growth factor A): PMID 11486006
- ZFP36 (ZFP36 zinc finger CCCH-type): PMID 12754205
